Methylglyoxal degradation in Shigella sonnei (strain Ss046)

Class: Secondary metabolite metabolism

Sub-pathway: (R)-lactate from methylglyoxal
Step 2 of 2: Hydroxyacylglutathione hydrolase, gene gloB (SSON_0226), UniProt Q3Z5F1, EC 3.1.2.6
  an S-(2-hydroxyacyl)glutathione + H2O = a 2-hydroxy carboxylate + glutathione + H(+) [RHEA:21864]
  Cofactors: Zn(2+)
  Function: Thiolesterase that catalyzes the hydrolysis of S-D-lactoyl-glutathione to form glutathione and D-lactic acid.
  Evidence for the pathway: by sequence model
